MNXR142515: NADPH--cytochrome P450 reductase

Reaction: H(+) [side 1] + NADP(+) [side 2] + 2 Cytochrome c2 [side 1] = 2 Cytochrome c3 [side 1] + NADPH [side 2]
Mass and charge balanced. Transport between compartments.
Compounds:
- H(+) (MNXM1; mnx:PROTON), H, charge 1, SMILES [H+]
- NADP(+) (MNXM5; chebi:58349), C21H25N7O17P3, charge -3, SMILES NC(=O)C1=CC=C[N+]([C@@H]2O[C@H](COP(=O)([O-])OP(=O)([O-])OC[C@H]3O[C@@H](N4C=NC5=C4N=CN=C5N)[C@H](OP(=O)([O-])[O-])[C@@H]3O)[C@@H](O)[C@H]2O)=C1
- Cytochrome c2 (MNXM731962; seedM:cpd00110), C42H42FeN8O8S2*4, charge -2, SMILES [*]NC(=O)[C@H](CSC(C)C1=C(C)C2=N/C1=C\C1=C(C)C(CCC(=O)[O-])=C3/C=C4\N=C(/C=C5/C(C)=C(C(C)SC[C@H](NC([*])=O)C(=O)N[*])/C(=C/2)N5[Fe]N13)C(C)=C4CCC(=O)[O-])NC([*])=O
- Cytochrome c3 (MNXM731953; seedM:cpd00109), C42H42FeN8O8S2*4, charge -1, SMILES [*]NC(=O)[C@H](CSC(C)C1=C(C)C2=N/C1=C\C1=C(C)C(CCC(=O)[O-])=C3/C=C4\N=C(/C=C5/C(C)=C(C(C)SC[C@H](NC([*])=O)C(=O)N[*])/C(=C/2)N5[Fe+]N13)C(C)=C4CCC(=O)[O-])NC([*])=O
- NADPH (MNXM738702; chebi:57783), C21H26N7O17P3, charge -4, SMILES NC(=O)C1=CN([C@@H]2O[C@H](COP(=O)([O-])OP(=O)([O-])OC[C@H]3O[C@@H](N4C=NC5=C4N=CN=C5N)[C@H](OP(=O)([O-])[O-])[C@@H]3O)[C@@H](O)[C@H]2O)C=CC1

The same reaction in each source database:
- ModelSEED rxn13036 (NADPH--cytochrome P450 reductase; NCP1): NADPH [inside] + 2 Cytochrome c3+ [outside] = NADP [inside] + H+ [inside] + 2 Cytochrome c2+ [outside]
